# Stk38l (serine/threonine kinase 38 like)

Organism: Mus musculus
Source: PhosphoSitePlus kinase-substrate dataset
Notation: residue and position, then seven residues on each side, with modifiable residues in lower case

Substrates (1):
- Yap1 (yes-associated protein 1): S382 TyHSRDEstDsGLSM (in vivo); S112 PQHVRAHssPAsLQL (in vivo)
